Organism: Ectopseudomonas mendocina (strain ymp) (Pseudomonas mendocina)

Sub-pathway: dUMP from dCTP (dUTP route)
Step 1 of 2: dCTP deaminase, gene dcd (Pmen_1408), UniProt A4XS57, EC 3.5.4.13
  dCTP + H2O + H(+) = dUTP + NH4(+) [RHEA:22680]
  Evidence for the pathway: by sequence model
Step 2 of 2: Deoxyuridine 5'-triphosphate nucleotidohydrolase, gene dut (Pmen_4378), UniProt A4Y0K9, EC 3.6.1.23
  dUTP + H2O = dUMP + diphosphate + H(+) [RHEA:10248]
  Cofactors: Mg(2+)
  Evidence for the pathway: by sequence model

Pathway: dUMP biosynthesis (pyrimidine metabolism) in Ectopseudomonas mendocina (strain ymp) (Pseudomonas mendocina).
